Schematic showing genes upregulated by ibudilast treatment during NMDA retinal damage on scRNA‐seq analysis
Ibudilast Protects Retinal Bipolar Cells From Excitotoxic Retinal Damage and Activates the mTOR Pathway. Sumaya Hamadmad, et al. Glia. 2025 Feb 06;73(5). PMC11920683, F10

Schematic showing genes upregulated by ibudilast treatment during NMDA retinal damage on scRNA‐seq analysis. mTOR signaling pathway diagram, with black background (p90RSK2/3, S6K1, S6, mSIN1, SGK1/3), were identified as upregulated by ibudilast during damage in this study on scRNA‐seq analysis. Members of both mTORC1 and mTORC2 were upregulated

Automatic matches of the figure's words to Homo sapiens gene names (unchecked): IGF1, GRB2, IRS1, TSC1, PDK1, DEPTOR, MLST8, RHO, MTOR, TTI1, RICTOR, SGK3, SGK1, TBC1D7, RHEB, EIF4E, ULK1, GRB10
